Automatic matches of the figure's words to Homo sapiens gene names (unchecked): MYCN, MYC, TP53, PDGFRA, ATRX, DAXX, DLL1, ASCL1, NEUROG2, HEY, HES5, RBPJ, RIN1
Automatic matches of the figure's words to Mus musculus gene names (unchecked): H33, Mycn, Myc, Pdgfra, Atrx, Daxx, Dll1, Notch1, Ascl1, Neurog2, Hes5, Rbpj, Rin1

Caption: a Differential H3K27me3 binding events to super-enhancer (SE) regions are depicted as a cartoon model leading to derepression of downstream pathways and feed-forward overexpression of oncogenic NOTCH signaling and neurogenesis pathways. b NOTCH signaling pathway consists of upstream ASCL1 expression, leading to inter-cell activation and cleavage of NOTCH1 by γ-secretase, with eventual translocation of NICD to the nucleus where it interacts with transcription factors, including RBPJ, thereby inducing transcription activation of genes, such as HES5. Increased NOTCH signaling has been described as a hallmark of some cancers leading to increased cell cycle transitions. We showed H3.3 mutant glioma cells have elevated expression of NOTCH pathway genes. Transient overexpression (OE) of ASCL1 is sufficient to increase cell viability of H3.3WT-reverted gliomas. siRNA knockdown (KD) of ASCL1 and RBPJ as well as drug inhibition of γ-secretase with DAPT or RBPJ with RIN1 lead to decreased cell viability of H3.3K27M glioma cells in culture. While this model shows ASCL1 OE upstream and ASCL1 KD downstream in the pathway, changes in ASCL1 expression could act in either position to affect cell viability.
Paper: Reciprocal H3.3 gene editing identifies K27M and G34R mechanisms in pediatric glioma including NOTCH signaling. Kuang-Yui Chen, et al. Commun Biol. 2020;3:363. PMC7347881, F7
Pathway figure: Reciprocal H3.3 gene editing identifies K27M and G34R mechanisms in pediatric glioma including NOTCH signaling
